Candidate Homo sapiens genes, from OCR of the figure and alias matching: CGAS, ATG5, TBK1, IRF3

Paper: PMC7276919
Pathway figure: cGAS/STING pathway, a major cytosolic dsDNA sensing pathway mediating type I IFN signalingcGAS is localized close to the plasma membrane
